Organism: Mus musculus

Receptors in cell-cell communication lists:
- Cntfr (Ciliary neurotrophic factor receptor subunit alpha): listed by Baccin 2020, Cain 2020, CellTalkDB, ConnectomeDB2025, Ding 2016, NicheNet v1, OmniPath ligrecextra, Skelly 2018, Yuzwa 2016; inferred from the human pair; stimulation; Cytokine; secreted ligand; curators' verdict: not expressed; PMID 10812968, 16051226, 7810882, 8627290, 36930708, 20584990, 18775332, 8081242, 10966616, 23331499, 7539796
- Il6st (Interleukin-6 receptor subunit beta): listed by Baccin 2020, Cain 2020, CellTalkDB, ConnectomeDB2025, Ding 2016, NicheNet v1, OmniPath ligrecextra, Skelly 2018, Yuzwa 2016; inferred from the human pair; stimulation; Cytokine; secreted ligand; curators' verdict: not expressed; PMID 20610800, 16051226, 12643274, 36930708, 18775332, 9143707, 10966616
- Il6ra (Interleukin-6 receptor subunit alpha): listed by Baccin 2020, Cain 2020, ConnectomeDB2025, LIANA mouse consensus, NicheNet v1, OmniPath ligrecextra, Skelly 2018, Yuzwa 2016; inferred from the human pair; predicted; Cytokine; secreted ligand; curators' verdict: not expressed; PMID 12643274, 1281789
- Lifr (Leukemia inhibitory factor receptor): listed by Baccin 2020, Cain 2020, ConnectomeDB2025, Ding 2016, NicheNet v1, OmniPath ligrecextra, Skelly 2018, Yuzwa 2016; inferred from the human pair; stimulation; Cytokine; secreted ligand; curators' verdict: not expressed; PMID 16051226, 10207005, 12643274, 36930708, 18775332, 10966616
- Crlf1 (Cytokine receptor-like factor 1): listed by LIANA mouse consensus, NicheNet v1; predicted
- Cntfr+Il6st: listed by LIANA mouse consensus
- Cntfr+Lifr+Il6st: listed by CellChatDB v2; LIFR signalling; secreted signaling; KEGG: mmu04060
- Egfr (Epidermal growth factor receptor): listed by LIANA mouse consensus
- Il6st+Lifr: listed by LIANA mouse consensus

Ligand: Cntf
Protein name: Ciliary neurotrophic factor